3-(3-cyclohexyl-1-(2-(dimethylamino)-2-oxoethyl)-6-(4-methyl-5-oxo-4,5-dihydro-1,2,4-oxadiazol-3-yl)-1H-indol-2-yl)-N,N-dimethylbenzamide
Homo sapiens, Comparative Toxicogenomics Database, MeSH C544762

Interactions in context:
- 3-(3-cyclohexyl-1-(2-(dimethylamino)-2-oxoethyl)-6-(4-methyl-5-oxo-4,5-dihydro-1,2,4-oxadiazol-3-yl)-1H-indol-2-yl)-N,N-dimethylbenzamide binds to and results in decreased activity of ELOVL6 protein (PMID 19505953)
